Regulator: IDH
Type: complex
Organism: Homo sapiens
Identifier: SIGNOR-C396
Members: IDH3B, IDH3A, IDH3G

Targets:
- IDH (complex) up-regulates the quantity of 2-oxoglutarate(2-) (small molecule) by chemical modification. PMID 28139779
- IDH (complex) up-regulates the quantity of NADH (small molecule) by chemical modification. PMID 28139779
- IDH (complex) down-regulates the quantity of D-threo-isocitrate(3-) (small molecule) by chemical modification. PMID 28139779
- IDH (complex) down-regulates the quantity of NADH (small molecule) by chemical modification. PMID 28139779